UMP biosynthesis via salvage pathway in Lacticaseibacillus rhamnosus (Lactobacillus rhamnosus)

Class: Pyrimidine metabolism

Sub-pathway: uracil from uridine (phosphorylase route)
Step 1 of 1: Uridine phosphorylase, gene udp, UniProt P19662, EC 2.4.2.3
  uridine + phosphate = alpha-D-ribose 1-phosphate + uracil [RHEA:24388]
  Function: The enzymes which catalyze the reversible phosphorolysis of pyrimidine nucleosides are involved in the degradation of these compounds and in their utilization as carbon and energy sources, or in the rescue of pyrimidine bases for nucleotide synthesis.
